Novel Pathway of Flavonoids Protecting against Inflammatory Bowel Disease: Modulating Enteroendocrine System
A Novel Pathway of Flavonoids Protecting against Inflammatory Bowel Disease: Modulating Enteroendocrine System. Mingrui Li, et al. Metabolites. 2022 Jan;12(1):31. PMC8777795, F2

Potential pathways of enteroendocrine hormone secretion induced by flavonoids. The combination of ligands and TAS2R stimulates a signalling cascade, which comprises the G-protein gustducin detaching from the Gα and Gβγ subunits, activating phospholipase C β2 (PLCβ2) and producing diacylglycerol (DAG) and inositol 1, 4, 5-trisphophate (IP3), as well as opening transient receptor potential ion channel M5 (TRPM5), releasing intracellular Ca2+ ([Ca2+]i), Na+ influx, cellular depolarisation and the secretion of neurotransmitters. DAG and [Ca2+]i also activate the protein kinase C (PKC) pathway. Additionally, the increased level of the intracellular Gα subunit triggers phosphodiesterase.

Text mining of the figure suggests these Homo sapiens genes: ALDH7A1, PDE2A, PDE9A, PDE10A, PDE11A, PDE1A, PDE1B, PDE1C, PDE3A, PDE3B, PDE4A, PDE4B, PDE4C, PDE4D, PDE6A, PDE6B, PDE6C, PDE7A, PDE7B, PDE8A, PDE8B, APRT, MFAP1, HSPG2, PLCE1, PLCZ1, PLCB1, PLCB2, PLCB3, PLCB4, PLCD1, PLCD3, PLCD4, PLCG1, PLCG2, PRRT2, PRKCA, PRKCB, PRKCD, PRKCE, PRKCG, PRKCH, PRKCI, PRKCQ, PRKCZ, PRKD3, TRPM5
